MNXR117061: RsmH

Reaction: S-adenosyl-L-homocysteine (MNXM1102167) + an N4-methylcytidine1402  in 16S rRNA (MNXM14043) + H(+) (MNXM1) = S-adenosyl-L-methionine (MNXM1363767) + a cytidine1402 in 16S rRNA (MNXM9714)
Mass and charge balanced.
EC numbers: 2.1.1.199 (16S rRNA (cytosine(1402)-N(4))-methyltransferase)

The same reaction in each source database:
- MetaCyc RXN-11638: S-adenosyl-L-methionine + a cytidine1402 in 16S rRNA => S-adenosyl-L-homocysteine + an N4-methylcytidine1402  in 16S rRNA + H+
- ModelSEED rxn22010 (RsmH; 16S rRNA (cytosine1402-N4)-methyltransferase; MraW; RXN-11638.c; S-adenosyl-L-methionine:16S rRNA (cytosine1402-N4)-methyltransferase): S-Adenosyl-L-methionine + 16S-rRNA-cytidine1402 = S-Adenosyl-homocysteine + H+ + 16S-rRNA-N4-methylcytidine1402
